Ortholog: small nucleolar RNA SNORD79
KEGG ortholog K26314
Symbol: SNORD79, U79

[Genes in model organisms]
- Homo sapiens (human): SNORD79
- Rattus norvegicus (rat): 120096376
